Pathway figure: Regulation of ROS-mediated activation of the p38 MAPK stress response signaling pathway
Paper: Thioredoxin-ASK1 complex levels regulate ROS-mediated p38 MAPK pathway activity in livers of aged and long-lived Snell dwarf mice. Ching-Chyuan Hsieh, et al. FASEB J. ;20(2):259-268. PMC1479092, F11
Text mining of the figure suggests these Homo sapiens genes: MAPK13, TXN, MAPK10, MAPK9, MAPK8, MAP3K5, MAPK11, MAPK14, MAPK12, MAPK3, MAPK1

Caption: Regulation of ROS-mediated activation of the p38 MAPK stress response signaling pathway. The pathway shows the mechanism that links the rotenone-mediated production of ROS by mitochondrial ETC Complex 1 to the activation of the p38 MAPK and SAPK/JNK stress response pathways. The model suggests that the Trx-ASK1 complex plays a key role in regulation of the p38 MAPK and SAPK/JNK stress response signaling pathways.
